Data on one enzyme class from the literature (BRENDA)
Natural substrates and products in Rhodococcus erythropolis: DCL14, catalyzing the ring opening of lactones which are formed during degradation of several monocyclic monoterpenes, including carvone and menthol [van der Vlugt-Bergmans 2001]
Substrates and products in Rhodococcus erythropolis: (4R)-4-isopropenyl-7-methyl-2-oxo-oxepanone + H2O -> 6-hydroxy-3-(1-methylethenyl)heptanoic acid [van der Vlugt-Bergmans 2001]; (6R)-6-isopropenyl-3-methyl-2-oxo-oxepanone + H2O -> 5-(hydroxymethyl)-2,6-dimethylhept-6-enoic acid [van der Vlugt-Bergmans 2001]; epsilon-caprolactone + H2O -> ? [van der Vlugt-Bergmans 2001]; ethyl caproate + H2O -> ? (23% of the activity with epsilon-caprolactone) [van der Vlugt-Bergmans 2001]
Inhibitors (-) in Rhodococcus erythropolis: 2,2'-dipyridyl (1 mM, 55% inhibition) [van der Vlugt-Bergmans 2001]; 2-Bromo-4'-nitroacetophenone (1 mM, 84% inhibition) [van der Vlugt-Bergmans 2001]; CaCl2 (1 mM, 27% inhibition) [van der Vlugt-Bergmans 2001]; CoCl2 (1 mM, 71% inhibition) [van der Vlugt-Bergmans 2001]; EDTA (10 mM, 16% inhibition) [van der Vlugt-Bergmans 2001]; HgCl2 (0.1 mM 95% inhibition) [van der Vlugt-Bergmans 2001]; MnCl2 (1 mM, 37% inhibition) [van der Vlugt-Bergmans 2001]; p-chloromercuribenzoate (0.1 mM, 26% inhibition) [van der Vlugt-Bergmans 2001]; phenylhydrazine (1 mM, 17% inhibition) [van der Vlugt-Bergmans 2001]; SDS (1 mM, 78% inhibition) [van der Vlugt-Bergmans 2001]
Specific activity in Rhodococcus erythropolis: 145 µmol/min/mg [van der Vlugt-Bergmans 2001]
Source tissue in Rhodococcus erythropolis: culture condition:(4R)-limonene-grown cell [van der Vlugt-Bergmans 2001]
Subunits in Rhodococcus erythropolis: monomer (1 * 35000, gel filtration) [van der Vlugt-Bergmans 2001]
Molecular weight in Rhodococcus erythropolis: 35000 Da (gel filtration) [van der Vlugt-Bergmans 2001]
pH optimum in Rhodococcus erythropolis: 9.5 [van der Vlugt-Bergmans 2001]
pH range in Rhodococcus erythropolis: 7.5-10.5 (pH 7.5: about 60% of maximal activity, pH 10.5: about 50% of maximal activity) [van der Vlugt-Bergmans 2001]
Temperature optimum in Rhodococcus erythropolis: 30 °C [van der Vlugt-Bergmans 2001]
Temperature range in Rhodococcus erythropolis: 13-37 °C (13°C: about 35% of maximal activity, 37°C: 75% of maximal activity) [van der Vlugt-Bergmans 2001]
Thermal stability in Rhodococcus erythropolis: 40 °C (inactivation above) [van der Vlugt-Bergmans 2001]
Storage in Rhodococcus erythropolis: -20°C, MLH can be stored for 6 months, without loss of activity [van der Vlugt-Bergmans 2001]
Natural substrates and products in Rhodococcus erythropolis DCL14: DCL14, catalyzing the ring opening of lactones which are formed during degradation of several monocyclic monoterpenes, including carvone and menthol [van der Vlugt-Bergmans 2001]
Substrates and products in Rhodococcus erythropolis DCL14: (4R)-4-isopropenyl-7-methyl-2-oxo-oxepanone + H2O -> 6-hydroxy-3-(1-methylethenyl)heptanoic acid [van der Vlugt-Bergmans 2001]; (6R)-6-isopropenyl-3-methyl-2-oxo-oxepanone + H2O -> 5-(hydroxymethyl)-2,6-dimethylhept-6-enoic acid [van der Vlugt-Bergmans 2001]; epsilon-caprolactone + H2O -> ? [van der Vlugt-Bergmans 2001]; ethyl caproate + H2O -> ? (23% of the activity with epsilon-caprolactone) [van der Vlugt-Bergmans 2001]

Enzyme: EC 3.1.1.83: monoterpene epsilon-lactone hydrolase.
KEGG pathways: Biosynthesis of secondary metabolites; Limonene and pinene degradation; Microbial metabolism in diverse environments
MetaCyc pathways: (4R)-carveol and (4R)-dihydrocarveol degradation; (4S)-carveol and (4S)-dihydrocarveol degradation; cyclohexanol degradation
Protein in Rhodococcus erythropolis: studied in [van der Vlugt-Bergmans 2001]
Names used in Rhodococcus erythropolis: mlhB [van der Vlugt-Bergmans 2001]
Protein in Rhodococcus erythropolis DCL14: studied in [van der Vlugt-Bergmans 2001]

References:
[van der Vlugt-Bergmans 2001] van der Vlugt-Bergmans, C.J.; van der Werf, M.J. Genetic and biochemical characterization of a novel monoterpene epsilon-lactone hydrolase from Rhodococcus erythropolis DCL14 (2001), Appl. Environ. Microbiol., 67, 733-741.